Dynamic Regulation of NFKB Response in Innate Immunity: The Case of the IMD Pathway in Drosophila
Dynamic Regulation of NF-κB Response in Innate Immunity: The Case of the IMD Pathway in Drosophila. Alexandre Cammarata-Mouchtouris, et al. Biomedicines. 2022 Sep;10(9):2304. PMC9496462, F1

The NF-κB IMD pathway in Drosophila. IMD is activated through the recognition of Gram-negative bacteria-derived meso diaminopymelic-type (DAP-type) peptidoglycan (PGN) and tracheal cytotoxin (TCT) by the Peptidoglycan recognition (PGRP) domain of Peptidoglycan recognition protein -LC and -LE (PGRP LC, -LE). PGRP-LC and -LE death-domains recruit immune deficiency (IMD), FAS-associated death domain (FADD) and death-related ced-3/Nedd2-like protein (Dredd). A ubiquitin-ligase complex formed by the E3 ubiquitin ligase Drosophila inhibitor of apoptosis 2 (DIAP2) and the E2 ubiquitin conjugating Ubiquitin conjugating enzyme variant 1A (Uev1a), Bendless and Effete activates Dredd by K63-linked poly ubiquitinylation. Activated Dredd cleaves IMD N-terminal domain, leading to the recruitment of transforming growth factor beta (TGF-β)-activated kinase 1 (TAK1) and TAK1-associated binding protein 2 (TAB2). TAK1 is able to activate the inhibitor of NF-κB (IκB) kinase (IKK) complex formed of IKKβ and IKKγ subunits. Phosphorylated IKKβ is sumoylated by Leswright and phosphorylates the N-terminal portion of the NF-κB factor Relish to enable its transcriptional activity. Relish is separated from its IκB-like C-terminal ankyrin repeat region by Dredd through proteolytic cleavage. The NLS-containing N-terminal portion of Relish (Rel-68) is then imported to the nucleus while the IκB-like C-terminal portion (Rel-49) remains in the cytoplasm. Rel68 homodimers bind their cognate κB Response element, the consensus sequence 5′-GGGGATTYYY-3′ (Y: C or T) and activate IMD-pathway target genes with the help of the nuclear protein Akirin, which needs to be ubiquitinated by the E3-ligase Hyd beforehand. Dotted arrows indicate the activity of key cleaved proteins of the pathway (IMD, Relish), while continuous arrows are used for the other proteins. Negative regulators are highlighted in red.

Candidate Homo sapiens genes, from OCR of the figure and alias matching: HDAC1, FADD, TAB2, CYLD
